A compound

Properties
- Formula: C21H34O3
- Exact mass: 334.2508
- Mol weight: 334.49

Reactions
- Allopregnanolone + [Reduced NADPH---hemoprotein reductase] + Oxygen <=> this compound + [Oxidized NADPH---hemoprotein reductase] + H2O (R13213, EC 1.14.14.19)
- 5alpha-Pregnan-17alpha-ol-3,20-dione + NADH + H+ <=> this compound + NAD+ (R13216, EC 1.1.1.239, 1.1.1.357)
- 5alpha-Pregnan-17alpha-ol-3,20-dione + NADPH + H+ <=> this compound + NADP+ (R13217, EC 1.1.1.357)
- this compound + [Reduced NADPH---hemoprotein reductase] + Oxygen <=> Androsterone + Acetate + [Oxidized NADPH---hemoprotein reductase] + H2O (R13218, EC 1.14.14.32)

Pathways
- Steroid hormone biosynthesis (map00140)
- Metabolic pathways (map01100)

Modules
- C19-Steroid hormone biosynthesis (androgen backdoor pathway), pregnenolone => androsterone => dihydrotestosterone (M00977)

This compound is 5alpha-Pregnane-3alpha,17alpha-diol-20-one.
KEGG compound C22832
Also called: 3alpha,17alpha-Dihydroxy-5alpha-pregnan-20-one; 17alpha-Hydroxyallopregnanolone

Cross-references
- CAS: 6890-65-9
- PubChem: 497620186
